# Sulfacytine Drug Metabolism Action Pathway (PW145365)

Organism: Homo sapiens
Category: Drug Action

## Compounds and other labels in the diagram
Sulfacytine